EC 1.14.14.115: 11-oxo-beta-amyrin 30-oxidase (BRENDA)
Synonyms: beta-amyrin C-16beta oxidase, C-16beta oxidase, CYP716A141, CYP72A, CYP72A154, CYP88D6, EC 1.14.13.173, More
BRENDA pathways: ginsenoside metabolism

Seki, H.; Sawai, S.; Ohyama, K.; Mizutani, M.; Ohnishi, T.; Sudo, H.; Fukushima, E.O.; Akashi, T.; Aoki, T.; Saito, K.; Muranaka, T. Triterpene functional genomics in Licorice for identification of CYP72A154 involved in the biosynthesis of glycyrrhizin (2011), Plant Cell, 23, 4112-4123.
Organisms: Glycyrrhiza uralensis
Natural substrates and products: 11-oxo-beta-amyrin + O2 + [reduced NADPH-hemoprotein reductase] -> 30-hydroxy-11-oxo-beta-amyrin + [oxidized NADPH-hemoprotein reductase] + H2O (the enzyme mainly catalyzes the C-30 hydroxylation of 11-oxo-beta-amyrin to yield 30-hydroxy-11-oxo-beta-amyrin as the major product, accompanied by its isomers as minor products)
Substrates and products: 11-oxo-beta-amyrin + O2 + [reduced NADPH-hemoprotein reductase] -> 30-hydroxy-11-oxo-beta-amyrin + [oxidized NADPH-hemoprotein reductase] + H2O (single oxidation reaction catalyzed by CYP72A154); 30-hydroxy-11-oxo-beta-amyrin + O2 + [reduced NADPH-hemoprotein reductase] -> glycyrrhetaldehyde + [oxidized NADPH-hemoprotein reductase] + 2 H2O; 30-hydroxy-11-oxo-beta-amyrin + O2 + [reduced NADPH-hemoprotein reductase] -> glycyrrhetaldehyde + [oxidized NADPH-hemoprotein reductase] + 2 H2O (single oxidation reaction catalyzed by CYP72A154); glycyrrhetaldehyde + O2 + [reduced NADPH-hemoprotein reductase] -> glycyrrhetinate + [oxidized NADPH-hemoprotein reductase] + H2O
Function: metabolism (the beta-amyrin 11-oxidase gene CYP88D6 is the initial P450 gene in glycyrrhizin biosynthesis. CYP72A154 is responsible for C-30 oxidation of beta-amyrin in the glycyrrhizin pathway); metabolism (the enzyme is involved in the biosynthesis of glycyrrhizin)
Source tissue: colon; not detected in leaves; root; stem; stolon
Cloning: expressed in Escherichia coli DH10Bac cells and in Saccharomyces cerevisiae strain BJ2168; expressed in Saccharomyces cerevisiae strain BJ2168 that endogenously produces 11-oxo-beta-amyrin
Names used: CYP72A154; CYP88D6

Tamura, K.; Teranishi, Y.; Ueda, S.; Suzuki, H.; Kawano, N.; Yoshimatsu, K.; Saito, K.; Kawahara, N.; Muranaka, T.; Seki, H. Cytochrome P450 monooxygenase CYP716A141 is a unique beta-amyrin C-16beta oxidase involved in triterpenoid saponin biosynthesis in Platycodon grandiflorus (2017), Plant Cell Physiol., 58, 874-884 .
Organisms: Platycodon grandiflorus
Protein: CYP716A141 (A0A1I9Q5Z0)
Natural substrates and products: beta-amyrin + [reduced NADPH-hemoprotein reductase] + O2 -> maniladiol + [oxidized NADPH-hemoprotein reductase] + H2O (hydroxylation at C-16beta, main activity of enzyme CYP716A141); beta-amyrin + [reduced NADPH-hemoprotein reductase] + O2 -> oleanolic acid + [oxidized NADPH-hemoprotein reductase] + H2O (hydroxylation at C-28, reaction of EC 1.14.13.201); maniladiol + [reduced NADPH-hemoprotein reductase] + O2 -> cochalic acid + [oxidized NADPH-hemoprotein reductase] + H2O (hydroxylation at C-28); oleanolic acid + [reduced NADPH-hemoprotein reductase] + O2 -> cochalic acid + [oxidized NADPH-hemoprotein reductase] + H2O (hydroxylation at C-16beta)
Substrates and products: CYP716A141 is capable of catalyzing oxidation at both C-16beta and C-28, metabolites analysis by mass spectrometry
Cofactors: cytochrome P450; NADPH-hemoprotein reductase (A flavoprotein containing both FMN and FAD. This enzyme catalyses the transfer of electrons from NADPH, an obligatory two-electron donor, to microsomal P-450 monooxygenases, EC 1.14.14._)
Function: evolution (the enzyme belongs to the CYP716A subfamily of cytochrome P450 monooxygenases)
Source tissue: leaf; transcriptome analysis in different tissues using RNA sequencing technology, overview; petal; root (the enzyme is highly expressed in roots)
Temperature optimum: 30 °C (in vivo assay at)
Cloning: gene CYP716A141, DNA and amino acid sequence determination and analysis, phylogenetic tree, quantitative real-time PCR enzyme expression analysis, recombinant coexpression of genes CYP716A140v2 and CYP716A141 in Saccharomyces cerevisiae strain 10, that shows increased cochalic acid levels
Names used: beta-amyrin C-16beta oxidase; C-16beta oxidase; CYP716A141; cf. EC 1.14.13.201, beta-amyrin C-28 oxidase

Istiandari, P.; Yasumoto, S.; Srisawat, P.; Tamura, K.; Chikugo, A.; Suzuki, H.; Seki, H.; Fukushima, E.O.; Muranaka, T. Comparative analysis of NADPH-cytochrome P450 reductases from legumes for heterologous production of triterpenoids in transgenic Saccharomyces cerevisiae (2021), Front. Plant Sci., 12, 762546.
Organisms: Glycyrrhiza uralensis, Medicago truncatula
Protein: CYP72A154 (H1A988) [Glycyrrhiza uralensis]; CYP72A63 (H1A981) [Medicago truncatula]
Natural substrates and products: 11-oxo-beta-amyrin + O2 + [reduced NADPH-hemoprotein reductase] -> 30-hydroxy-11-oxo-beta-amyrin + [oxidized NADPH-hemoprotein reductase] + H2O [Glycyrrhiza uralensis, Medicago truncatula]
Cloning: expression in Saccharomyces cerevisiae [Glycyrrhiza uralensis, Medicago truncatula]
Names used: GuCYP72A154 [Glycyrrhiza uralensis]; MtCYP72A63 [Medicago truncatula]